MNXR177769: LS

Reaction: 2 5'-deoxyadenosine (MNXM1103313) + Lipoyl-Protein-N6-lipoyllysine (MNXM527980) + 2 L-methionine (MNXM738804) = 2 S-adenosyl-L-methionine (MNXM1363767) + 2 hydrogen sulfide (MNXM1366460) + a [lipoyl-carrier protein] N6-octanoyl-L-lysine (MNXM8958)
Not balanced or not checked.
Compounds:
- 5'-deoxyadenosine (MNXM1103313; chebi:17319), C10H13N5O3, charge 0, SMILES C[C@H]1O[C@@H](N2C=NC3=C2N=CN=C3N)[C@H](O)[C@@H]1O
- Lipoyl-Protein-N6-lipoyllysine (MNXM527980; seedM:cpd27418), C14H25N2O2S2*2, charge 1, SMILES [*][NH2+][C@@H](CCCCNC(=O)CCCC[C@H]1CCSS1)C([*])=O
- L-methionine (MNXM738804; chebi:57844), C5H11NO2S, charge 0, SMILES CSCC[C@H]([NH3+])C(=O)[O-]
- S-adenosyl-L-methionine (MNXM1363767; chebi:59789), C15H23N6O5S, charge 1, SMILES C[S+](CC[C@H]([NH3+])C(=O)[O-])C[C@H]1O[C@@H](N2C=NC3=C2N=CN=C3N)[C@H](O)[C@@H]1O
- hydrogen sulfide (MNXM1366460; chebi:29919), HS, charge -1, SMILES [H][S-]
- a [lipoyl-carrier protein] N6-octanoyl-L-lysine (MNXM8958; metacycM:Octanoylated-domains), C14H26N2O2*2, charge 0, SMILES [*]N[C@@H](CCCCNC(=O)CCCCCCC)C([*])=O
EC numbers: 2.8.1.8 (lipoyl synthase)

The same reaction in each source database:
- ModelSEED rxn26483 (LS; LipA; RXN0-949.c; lipoate synthase; lipoyl synthase; protein 6-N-(octanoyl)lysine:sulfur sulfurtransferase; protein N6-(octanoyl)lysine:sulfur sulfurtransferase): 2 S-Adenosyl-L-methionine + 2 H2S + Octanoylated-domains = 2 L-Methionine + 2 H+ + 2 5'-Deoxyadenosine + Lipoyl-Protein-N6-lipoyllysine
